A lipid-related gene of Drosophila melanogaster (LIPID MAPS Proteome Database).

Similarity: Belongs to the annexin family. {ECO:0000305}.
Similarity: Contains 4 annexin repeats. {ECO:0000305}.
GO function: actin binding (ISS); calcium-dependent phospholipid binding (IEA); calcium ion binding (IEA); spectrin binding (IPI)
GO process: basolateral protein localization (IDA); endosome transport via multivesicular body sorting pathway (IMP); maintenance of cell polarity (IMP); regulation of multivesicular body size involved in endosome transport (IMP); wing disc dorsal/ventral pattern formation (IGI)
GO component: cell cortex (IDA); endomembrane system (IDA)
Domains: Annexin; Annexin repeat, conserved site; Annexin_repeat

Together, these records describe AnxB9, Annexin B9 (Drosophila melanogaster).